Target: CFAP161
Organism: Homo sapiens
Identifier: Q6P656
Protein name: Cilia- and flagella-associated protein 161

Regulation collected from pathway and interaction resources:
1. FOXP3 (Forkhead box protein P3) regulates transcription of CFAP161 [HTRIdb; PMID 20554955]
2. Binding partners, no direction known: DPYSL5 [HuRI, IntAct; PMID 32296183]

Intercellular roles and location: intracellular